Regulon: TyrR regulon
Species: Shewanella baltica OS155
Database: RegPrecise 3
Biological process: Amino acid utilization
Effector: Tyrosine; Phenylalanine
Regulator family: TyrR
Regulator locus tag: Sbal_1486
Regulog: TyrR - Shewanellaceae
Regulator type: Transcription factor
Regulation mode: activator
Size: 38 genes in 19 operons
Method: comparative genomics reconstruction; positions are relative to the first gene's start codon

Regulated operons:
Operon tdo-kyn
  Site: GTGTAAATAAAAAATGGCAT at -159 (score 4.6)
  tdo (Sbal_0303): tryptophan 2,3-dioxygenase
  kyn (Sbal_0304): kynureninase (tryptophan degradation)
Operon SO1117
  Site: CTGGCAGCCAAAGTTTCCAG at -116 (score 4)
  SO1117 (Sbal_0941): peptidase M17, leucyl aminopeptidase
Operon aceB-aceA
  Site: CTGTATTAATATATTTACTG at -380 (score 3.6)
  aceB (Sbal_1316): Malate synthase (EC 2.3.3.9)
  aceA (Sbal_1317): Isocitrate lyase (EC 4.1.3.1)
Operon pep1
  Site: TTGTAAATCAAGTGTTACAT at -136 (score 4.8)
  pep1 (Sbal_3200): Alkaline serine exoprotease A precursor (EC 3.4.21.-)
Operon brnQ
  Site: GTGTAAACAAAGATTTGCAC at -107 (score 5.1)
  brnQ (Sbal_0842): Branched-chain amino acid transport system carrier protein
Operon putA
  Site: TTGTCAATCAAGCGTTACAT at -194 (score 4.8)
  putA (Sbal_3458): Proline dehydrogenase (EC 1.5.99.8) (Proline oxidase) / Delta-1-pyrroline-5-carboxylate dehydrogenase (EC 1.5.1.12)
Operon tyrR
  Site: CTGTAAACTAGGCTTGCCAC at -196 (score 4.7)
  tyrR (Sbal_1486): Transcriptional regulator of aromatic amino acid biosynthesis
Operon hmgC-hmgB
  Sites: ATGTAACAGTATCGTTCCAC at -358 (score 3.8); ACGTAATGATTAGTTTACGA at -274 (score 4)
  hmgC (Sbal_1487): Fumarylacetoacetase (EC 3.7.1.2)
  hmgB (Sbal_1488): Maleylacetoacetate isomerase (EC 5.2.1.2)
Operon liuR-liuA-liuB-liuC-liuD-liuE-liuF-liuG
  Site: ATGGCAATTGGGATTGACAC at -108 (score 4.5)
  liuR (Sbal_2827): Predicted transcriptional regulator LiuR of leucine degradation pathway, MerR family
  liuA (Sbal_2828): Isovaleryl-CoA dehydrogenase (EC 1.3.99.10)
  liuB (Sbal_2829): Methylcrotonyl-CoA carboxylase carboxyl transferase subunit (EC 6.4.1.4)
  liuC (Sbal_2830): Methylglutaconyl-CoA hydratase (EC 4.2.1.18)
  liuD (Sbal_2831): Methylcrotonyl-CoA carboxylase biotin-containing subunit (EC 6.4.1.4)
  liuE (Sbal_2832): Hydroxymethylglutaryl-CoA lyase (EC 4.1.3.4)
  liuF (Sbal_2833): Succinyl-CoA:3-ketoacid-coenzyme A transferase subunit A (EC 2.8.3.5)
  liuG (Sbal_2834): Succinyl-CoA:3-ketoacid-coenzyme A transferase subunit B (EC 2.8.3.5)
Operon aroA
  Sites: TTGGCAAAAAAGCCTGCCAA at -299 (score 4); TTGTAATCTTAACTTGACGC at -102 (score 4.5); GTGTAGCGTGAAGTTGCCAT at -81 (score 3.7)
  aroA (Sbal_2068): 5-Enolpyruvylshikimate-3-phosphate synthase (EC 2.5.1.19)
Operon emrD
  Site: ACGTAAGTTTAGCTTTACAG at -154 (score 4.4)
  emrD (Sbal_2085): multidrug resistance protein D
Operon pepD
  Site: CTGGAAACTTTGGCTGCCAG at -123 (score 4)
  pepD (Sbal_0940): Aminoacyl-histidine dipeptidase (Peptidase D) (EC 3.4.13.3)
Operon tyrB
  Site: TTGGCAGGCTTTTTTGCCAA at -156 (score 4)
  tyrB (Sbal_2067): Tyrosine aminotransferase (EC 2.6.1.42)
Operon bkdA1-bkdA2-bkdB
  Site: TTGTAAAGCAATATATACAT at -160 (score 4.9)
  bkdA1 (Sbal_4508): Branched-chain alpha-keto acid dehydrogenase, E1 component, alpha subunit (EC 1.2.4.4)
  bkdA2 (Sbal_4507): Branched-chain alpha-keto acid dehydrogenase, E1 component, beta subunit (EC 1.2.4.4)
  bkdB (Sbal_4506): Dihydrolipoamide acyltransferase component of branched-chain alpha-keto acid dehydrogenase complex (EC 2.3.1.168)
Operon mdeA
  Site: ATGTAACAAGTTAATTACAC at -199 (score 4.1)
  mdeA (Sbal_1622): Methionine gamma-lyase (EC 4.4.1.11)
Operon phhA-phhB
  Site: TTGTAATATTTGCTTTACGT at -122 (score 4.4)
  phhA (Sbal_1484): Phenylalanine-4-hydroxylase (EC 1.14.16.1)
  phhB (Sbal_1485): Pterin-4-alpha-carbinolamine dehydratase (EC 4.2.1.96)
Operon pep3
  Site: CTGGTAACCTTTAGTTACAT at -173 (score 4)
  pep3 (Sbal_0685): peptidase, M13 family
Operon ivdA-ivdB-ivdC-ivdD-ivdE-ivdF-ivdG
  Site: CTGTAAATCCTTACTGACAT at -162 (score 4.3)
  ivdA (Sbal_1495): 3-ketoacyl-CoA thiolase [isoleucine degradation] (EC 2.3.1.16)
  ivdB (Sbal_1496): Methylmalonate-semialdehyde dehydrogenase (EC 1.2.1.27)
  ivdC (Sbal_1497): Branched-chain acyl-CoA dehydrogenase (EC 1.3.99.12)
  ivdD (Sbal_1498): Enoyl-CoA hydratase [valine degradation] (EC 4.2.1.17) / Enoyl-CoA hydratase [isoleucine degradation] (EC 4.2.1.17)
  ivdE (Sbal_1499): 3-hydroxyisobutyryl-CoA hydrolase (EC 3.1.2.4)
  ivdF (Sbal_1500): 3-hydroxyisobutyrate dehydrogenase (EC 1.1.1.31)
  ivdG (Sbal_1501): 3-hydroxyacyl-CoA dehydrogenase [isoleucine degradation] (EC 1.1.1.35)
Operon ldh
  Site: GTGGAAAGCTAAATTGCCAC at -134 (score 5.2)
  ldh (Sbal_2483): Leucine dehydrogenase (EC 1.4.1.9)
